Candidate Homo sapiens genes, from OCR of the figure and alias matching: GRB2, FYN, EGFR

Caption: The two cell types are shown in the dashed rectangles as indicated. The ERK1/2 pathway shown in both cells is the classical pathway.When added to the co-cultures hCG binds to the LHR in MA-10 cells and stimulates cAMP accumulation using the classical Gs/adenylyl cyclase cascade. Cyclic AMP, acting through PKA, activates Ras (and the ERK1/2 cascade) by mechanisms that remain to be investigated (dashed line #1). The involvement of this pathway in the MA-10 cell ERK response and its lack of involvement in the I-10 cell ERK response is documented by the ability of PDE and PKI to inhibit only the hCG-induced ERK1/2 response when expressed in MA-10 cells and also by their inability to do so when expressed in I-10 cells.The binding of hCG to the LHR in MA-10 cells also activates Fyn by a pathway that remains to be investigated (dashed line #2). We propose that Fyn activates the proteolysis of the precursor forms of a growth factor (Pro-X, dashed line #3) leading to the release of soluble, diffusible forms of this factor (X) that then stimulates the EGFR in MA-10 cells and in I-10 cells. The stimulated EGFR then activates Ras (and the ERK1/2 cascade) using the classical pathway involving the tyrosine phosphorylation of Shc. The involvement of Shc in both cell types is documented by the ability of DN-Shc to inhibit the hCG-induced ERK1/2 response when expressed in MA-10 cells or I-10 cells. The involvement of Fyn as an upstream activator of the release of soluble factors is documented by the ability of Dn-Fyn to inhibit the hCG-induced ERK1/2 response and the phosphorylation of the EGFR in I-10 cells only when it is expressed in MA-10 cells but not when it is expressed in I-10 cells. The involvement of the EGFR as a mediator of the hCG-induced ERK1/2 response is best documented by the inhibitory effect of the EGFR siRNA on the hCG-induced ERK1/2 response in MA-10 cells.The hCG-induced activation of the EGFR (and the ERK1/2 cascade) in I-10 cells could also involve juxtacrine signaling as shown by the juxtaposition of “Pro-X” in MA-10 cells and the EGFR in I-10 cells at the bottom of the two cell types.
Paper: A co-coculture system reveals the involvement of intercellular pathways as mediators of the lutropin receptor (LHR)-stimulated ERK1/2 phosphorylation in Leydig cells. Koji Shiraishi, et al. Exp Cell Res. ;314(1):25-37. PMC2180420, F9
Pathway figure: Co-coculture system reveals the involvement of intercellular pathways as mediators of the lutropin receptor (LHR)-stimulated ERK1/2 phosphorylation in Leydig cells
